cathomycin biosynthetic gene cluster from Streptomyces niveus (MIBiG BGC0000834)

Organism: Streptomyces niveus (NCBI taxon 193462)
Biosynthetic class: saccharide, hybrid/tailoring (glycosyltransferase novM (evidence: Activity assay); sugar subcluster novS, novT, novU, novV, novW); other, aminocoumarin
Locus: AF170880.4, positions 4859-28076. Evidence linking the locus to the compound: Knock-out studies; Enzymatic assays; Heterologous expression
Annotation: completeness complete, quality questionable.

Compounds
- cathomycin: C31H36N2O11, 612.2319 Da; SMILES CO[C@@H]1[C@@H](OC(N)=O)[C@@H](O)C(OC2=CC=C3C(O)=C(NC(=O)C4=CC(CC=C(C)C)=C(O)C=C4)C(=O)OC3=C2C)OC1(C)C; bioactivity: antibacterial; database ids npatlas:NPA017352

Genes, in cluster order
- novE (AAF67498.1): regulatory protein NovE. role: regulation (shown by knock-out; heterologous expression); domains LmbU
- novF (AAF67499.1): prephenate dehydrogenase. role: precursor biosynthesis
- novG (AAF67500.1): regulatory protein CloG. role: regulation (shown by knock-out; heterologous expression)
- novH (AAF67501.2): peptide synthetase-like protein. role: scaffold biosynthesis (shown by knock-out; heterologous expression; activity assay); domain order AMP-binding - PCP
- novI (AAF67502.1): cytochrome P450. role: scaffold biosynthesis (shown by heterologous expression; activity assay); domains novI, p450
- novJ (AAF67503.1): b-ketotyrosyl-reductase. role: scaffold biosynthesis (shown by heterologous expression; activity assay); domain order PKS_KR
- novK (AAF67504.1): b-ketotyrosyl-reductase. role: scaffold biosynthesis (shown by heterologous expression; activity assay); domains novK
- novL (AAF67505.1): amide synthetase. role: scaffold biosynthesis (shown by heterologous expression; activity assay); domain order AMP-binding
- novM (AAF67506.1): glycosyltransferase. role: scaffold biosynthesis (shown by knock-out; heterologous expression; activity assay); domains MGT
- novN (AAF67507.2): carbamoyltransferase. role: scaffold biosynthesis (shown by knock-out; heterologous expression; activity assay); domains Carbam_trans_N
- novO (AAF67508.2): methyltransferase. role: tailoring (shown by knock-out; heterologous expression; activity assay)
- novP (AAF67509.1): O-methyltransferase. role: tailoring (shown by heterologous expression; activity assay)
- novQ (AAF67510.2): ABBA prenyltransferase. role: scaffold biosynthesis (shown by knock-out; heterologous expression; activity assay); domains orf2_PTase
- novR (AAF67511.1): alpha-ketoacid-dependent oxygenase. role: scaffold biosynthesis (shown by heterologous expression)
- novS (AAF67512.1): dTDP-4-keto-6-deoxyhexose reductase. role: scaffold biosynthesis (shown by heterologous expression); domain order NAD_binding_4
- novT (AAF67513.1): dTDP-glucose 4,6-dehydratase. role: scaffold biosynthesis; domain order NAD_binding_4
- novU (AAF67514.2): C-methyltransferase. role: scaffold biosynthesis (shown by heterologous expression)
- novV (AAF67515.1): dTDP-glucose synthase. role: scaffold biosynthesis; domains SpcDK_cou, NTP_transf_3
- novW (AAF67516.1): dTDP-4-keto-6-deoxyglucose 3,5-epimerase. role: scaffold biosynthesis (shown by heterologous expression); domains dTDP_sugar_isom
- gyrB_R (AFI47646.1): resistant DNA gyrase subunit B. role: resistance/immunity (shown by heterologous expression)

References: PMID 10770754, PMID 10801869, PMID 12436260, PMID 12736771, PMID 14694473, PMID 17139092, PMID 15942002, PMID 15870333, PMID 15752721, PMID 24407644, PMID 19762445, PMID 18568336, PMID 18997325, PMID 19857499, PMID 17329822, PMID 16514445, PMID 16411240, PMID 16274243, PMID 16171397, PMID 12876368, PMID 12680772, PMID 11325587, PMID 13355385, PMID 13355386, PMID 19557032, PMID 24543916